Pathway figure: Representation of the molecular mechanism behind the metabolic reprogramming
Paper: Functional cooperation between the B-cell receptor and NOTCH1 in regulating metabolic reprogramming in chronic lymphocytic leukemia. Amelia Fascì, et al. Leukemia. 2026 Mar 23;40(5). PMC13149317, F0
Text mining of the figure suggests these Homo sapiens genes: TFAM, NOTCH1, TF

Caption: Representation of the molecular mechanism behind the metabolic reprogramming. BCR and NOTCH1 drive a dual metabolic reprogramming of glucose and glutamine pathways. In NOTCH1-mutated cells, both glucose and glutamine uptake are positively increased and even more upon BCR stimulation. Glucose is preferentially used to fuel the pentose phosphate pathway, and glutamine the TCA cycle. Concurrently, NICD accumulation, driven by BCR signaling, promotes TFAM expression and mitochondrial biogenesis. The resulting increase in mitochondrial mass underpins enhanced ATP production, oxygen consumption, and ROS generation, establishing a glutamine-dependent mitochondrial phenotype. This dependency sensitizes NOTCH1-mutated cells to glutamine blockade, which selectively induces apoptosis, further enhanced by combination with BCL-2 inhibition
